MNXR101490: Methionine mitochondrial transport via proton symport

Reaction: PMF (MNXM01) [side 1] + L-methionine (MNXM738804) [side 1] = PMF (MNXM01) [side 2] + L-methionine (MNXM738804) [side 2]
Mass and charge balanced. Transport between compartments.
Compounds:
- PMF (MNXM01; mnx:PMF), H, charge 1, SMILES [H+]
- L-methionine (MNXM738804; chebi:57844), C5H11NO2S, charge 0, SMILES CSCC[C@H]([NH3+])C(=O)[O-]

The same reaction in each source database:
- BiGG METt2m (Methionine mitochondrial transport via proton symport): H+ [cytosol] + L-Methionine [cytosol] = H+ [mitochondrion] + L-Methionine [mitochondrion]
- BiGG METt2r (L methionine reversible transport via proton symport): H+ [cytosol] + L-Methionine [cytosol] = H+ [extracellular] + L-Methionine [extracellular]
- MetaCyc RXN-14652 (L-methionine:proton symport): L-methionine [outside] + H+ [outside] => L-methionine [inside] + H+ [inside]
- ModelSEED rxn09672 (TRANS-RXNBWI-115637.ce.maizeexp.MET_MET; General amino acid permease AGP1; L-methionine reversible transport via proton symport; L-methionine transport in/out via proton symport; methionine transport via proton symport): L-Methionine [outside] + H+ [outside] = L-Methionine [inside] + H+ [inside]
- ModelSEED rxn09738 (methionine mitochondrial transport via proton symport; General amino acid permease AGP1; L-methionine reversible transport via proton symport; L-methionine transport in/out via proton symport; METt2m; methionine transport via proton symport): L-Methionine [outside] + H+ [outside] = L-Methionine [inside] + H+ [inside]
- ModelSEED rxn47471 (Cotransport of L-methionine and H+): 2 L-Methionine [outside] + 2 H+ [outside] = 2 L-Methionine [inside] + 2 H+ [inside]
- VMH METt2r: h [extracellular] + L-methionine [extracellular] => h [cytosol] + L-methionine [cytosol]
- VMH METt2rpp: h [periplasm] + L-methionine [periplasm] => h [cytosol] + L-methionine [cytosol]
